# UraR regulon

Organism: Ralstonia pickettii 12J
Source: RegPrecise 3
Regulator type: Transcription factor
Size: 6 genes in 2 operons
Method: comparative genomics reconstruction; positions are relative to the first gene's start codon

Regulated operons:
- pucM. Sites: CCTGTTGACAAT at -328 (score 4); ATTGTCAACAAA at -296 (score 5.2). Genes: pucM (Rpic_2256): 5-hydroxyisourate hydrolase (HIUHase).
- uraR-pbuT-atzB-COG0726-uraO. Sites: TTTGTTGACAAT at -93 (score 5.2); ATTGTCAACAGG at -61 (score 4). Genes: uraR (Rpic_2257): Predicted transcriptional regulator for pyrimidine utilization, GntR family; pbuT (Rpic_2258): Xanthine/uracil permease; atzB (Rpic_2259): Guanine deaminase (EC 3.5.4.3); COG0726 (Rpic_2260): putative polysaccharide deacetylase family protein; uraO (Rpic_2261): Urate oxidase (EC 1.7.3.3).

Biological process: Pyrimidine utilization
Effector: Uracil
Regulator family: GntR/Others
Regulator locus tag: Rpic_2257
Regulog: UraR - Ralstonia
